Organism: Homo sapiens

Complexes listed under this subunit:
1. [this subunit] x2 [PDB; PDB:2e0j, PDB:2e0l, PDB:4kxh, PDB:3f8g, PDB:1dza, PDB:2e0o, PDB:1h8x, PDB:2e0m]

Subunit: RNASE1